RNA polymerase II C-terminal domain phosphatase-like 3/4
KEGG ortholog K18999
Symbol: CPL3_4
EC: 3.1.3.16

## Functional classification
  KEGG Orthology (KO) > Brite Hierarchies > Protein families: metabolism > Protein phosphatases and associated proteins
  KEGG Orthology (KO) > Brite Hierarchies > Protein families: genetic information processing > Transcription machinery
  Enzymes > 3. Hydrolases > 3.1  Acting on ester bonds > 3.1.3  Phosphoric-monoester hydrolases > 3.1.3.16  protein-serine/threonine phosphatase
  Protein phosphatases and associated proteins > HAD phosphatases > Fcp/Scp phosphatases
  Transcription machinery > Eukaryotic type > RNA polymerase II system > Other transcription-related factors > Others

## Genes in model organisms
  Arabidopsis thaliana (thale cress): AT1G20320, AT1G43600, CPL3, AT5G54210, CPL4
  Oryza sativa japonica (Japanese rice): 4338679, 4350606

## References
  Bang W et al. Arabidopsis carboxyl-terminal domain phosphatase-like isoforms share common catalytic and interaction domains but have distinct in planta functions. Plant Physiol 142:586-94 (2006) PMID:16905668
